Reaction: NADH + pentadecanoate = (+)-artemisinic aldehyde + NAD(+) + H2O
Not balanced or not checked.
Compounds:
- NADH (MNXM10; chebi:57945), C21H27N7O14P2, charge -2, SMILES NC(=O)C1=CN([C@@H]2O[C@H](COP(=O)([O-])OP(=O)([O-])OC[C@H]3O[C@@H](N4C=NC5=C4N=CN=C5N)[C@H](O)[C@@H]3O)[C@@H](O)[C@H]2O)C=CC1
- pentadecanoate (MNXM12597; chebi:78795), C15H29O2, charge -1, SMILES CCCCCCCCCCCCCCC(=O)[O-]
- (+)-artemisinic aldehyde (MNXM8320; chebi:64688), C15H22O, charge 0, SMILES C=C(C=O)[C@@H]1CC[C@@H](C)[C@@H]2CCC(C)=C[C@@H]21
- NAD(+) (MNXM8; chebi:57540), C21H26N7O14P2, charge -1, SMILES NC(=O)C1=CC=C[N+]([C@@H]2O[C@H](COP(=O)([O-])OP(=O)([O-])OC[C@H]3O[C@@H](N4C=NC5=C4N=CN=C5N)[C@H](O)[C@@H]3O)[C@@H](O)[C@H]2O)=C1
- H2O (WATER; mnx:WATER), H2O, charge 0, SMILES [H]O[H]

The same reaction in each source database:
- ModelSEED: H2O + NAD + 6 H+ + artemisinic aldehyde = NADH + Pentadecylic acid

Names: aldehyde dehydrogenase [NAD(P)+]; ALDEHYDE-DEHYDROGENASE-NADORNOP+-RXN.c.metaexp.CPD-7557_CPD-8462_NAD_NADH; ALDH; aldehyde:NAD(P)+ oxidoreductase; aldehyde dehydrogenase [NAD(P)(+)]
EC numbers: 1.2.1.5 (aldehyde dehydrogenase [NAD(P)(+)])
Source identifiers: ModelSEED rxn36511
MetaNetX MNXR181826
